Permethrin
Anopheles stephensi, Comparative Toxicogenomics Database, MeSH D026023

Permethrin results in decreased expression of mRNA:
- ABCB4, ABCB6, TAP1 (PMID 25073980)

Permethrin results in increased expression of mRNA:
- ABCG4 (PMID 25073980)
